MNXR133816: sepiapterin reductase (L-erythro-7,8-dihydrobiopterin forming)

Reaction: Unknown + NADP(+) = 4-phenylbutan-2-one + NADPH
Not balanced or not checked.
EC numbers: 1.1.1.153 (sepiapterin reductase (L-erythro-7,8-dihydrobiopterin forming))

The same reaction in each source database:
- SABIO-RK 9579: H+ + NADPH + Benzylacetone = Unknown + NADP+
